Resveratrol (part 22 of 38)
Homo sapiens, Comparative Toxicogenomics Database, MeSH D000077185

- [Plant Extracts co-treated with Resveratrol] results in decreased expression of OR7E125P mRNA (PMID 23557933)
- [Plant Extracts co-treated with Resveratrol] results in decreased expression of OR7E19P mRNA (PMID 23557933)
- [Plant Extracts co-treated with Resveratrol] results in decreased expression of OR8B12 mRNA (PMID 23557933)
- [Plant Extracts co-treated with Resveratrol] results in decreased expression of OR8B8 mRNA (PMID 23557933)
- [Plant Extracts co-treated with Resveratrol] results in decreased expression of OR9G4 mRNA (PMID 23557933)
- [Plant Extracts co-treated with Resveratrol] results in decreased expression of ORAI1 mRNA (PMID 23557933)
- [Coumestrol co-treated with Resveratrol] results in increased expression of ORC1 mRNA (PMID 19167446)
- [Plant Extracts co-treated with Resveratrol] results in increased expression of ORC2 mRNA (PMID 23557933)
- [Plant Extracts co-treated with Resveratrol] results in increased expression of ORC4 mRNA (PMID 23557933)
- [Plant Extracts co-treated with Resveratrol] results in increased expression of ORC5 mRNA (PMID 23557933)
- [Coumestrol co-treated with Resveratrol] results in increased expression of ORC6 mRNA (PMID 19167446)
- [Plant Extracts co-treated with Resveratrol] results in increased expression of OSBPL11 mRNA (PMID 23557933)
- [Lipopolysaccharides co-treated with Resveratrol] results in decreased expression of OSBPL3 mRNA (PMID 26667767)
- [Lipopolysaccharides co-treated with Resveratrol] results in increased expression of OSER1-DT mRNA (PMID 26667767)
- [Plant Extracts co-treated with Resveratrol] results in increased expression of OSGEP mRNA (PMID 23557933)
- [Plant Extracts co-treated with Resveratrol] results in decreased expression of OSMR mRNA (PMID 23557933)
- [Plant Extracts co-treated with Resveratrol] results in decreased expression of OSR1 mRNA (PMID 23557933)
- [Plant Extracts co-treated with Resveratrol] results in decreased expression of OTOG mRNA (PMID 23557933)
- [Plant Extracts co-treated with Resveratrol] results in decreased expression of OTOL1 mRNA (PMID 23557933)
- [Plant Extracts co-treated with Resveratrol] results in decreased expression of OTOP1 mRNA (PMID 23557933)
- [Plant Extracts co-treated with Resveratrol] results in decreased expression of OTOP2 mRNA (PMID 23557933)
- [Plant Extracts co-treated with Resveratrol] results in decreased expression of OTP mRNA (PMID 23557933)
- [Plant Extracts co-treated with Resveratrol] results in increased expression of OTUD3 mRNA (PMID 23557933)
- [Plant Extracts co-treated with Resveratrol] results in increased expression of OTUD4 mRNA (PMID 23557933)
- [Plant Extracts co-treated with Resveratrol] results in increased expression of OTULINL mRNA (PMID 23557933)
- [Plant Extracts co-treated with Resveratrol] results in decreased expression of OTX1 mRNA (PMID 23557933)
- [Plant Extracts co-treated with Resveratrol] results in decreased expression of OTX2 mRNA (PMID 23557933)
- [Coumestrol co-treated with Resveratrol] results in increased expression of OXCT1 mRNA (PMID 19167446)
- [Plant Extracts co-treated with Resveratrol] results in decreased expression of OXLD1 mRNA (PMID 23557933)
- [Plant Extracts co-treated with Resveratrol] results in increased expression of OXR1 mRNA (PMID 23557933)
- [Plant Extracts co-treated with Resveratrol] results in decreased expression of OXT mRNA (PMID 23557933)
- [Coumestrol co-treated with Resveratrol] results in decreased expression of OXTR mRNA (PMID 19167446)
- [Plant Extracts co-treated with Resveratrol] results in decreased expression of P2RX2 mRNA (PMID 23557933)
- [Plant Extracts co-treated with Resveratrol] results in increased expression of P2RX4 mRNA (PMID 23557933)
- [Resveratrol co-treated with Adenosine Triphosphate co-treated with Lipopolysaccharides] results in increased expression of P2RX4 mRNA (PMID 24149798)
- [Resveratrol co-treated with Adenosine Triphosphate co-treated with Lipopolysaccharides] results in increased expression of P2RX4 protein (PMID 24149798)
- Resveratrol inhibits the reaction [[Adenosine Triphosphate co-treated with Lipopolysaccharides] results in increased expression of P2RX7 mRNA] (PMID 24149798)
- Resveratrol inhibits the reaction [[Adenosine Triphosphate co-treated with Lipopolysaccharides] results in increased expression of P2RX7 protein] (PMID 24149798)
- [Plant Extracts co-treated with Resveratrol] results in increased expression of P4HA1 mRNA (PMID 23557933)
- [Plant Extracts co-treated with Resveratrol] results in decreased expression of P4HA3 mRNA (PMID 23557933)
- [Plant Extracts co-treated with Resveratrol] results in increased expression of PACC1 mRNA (PMID 23557933)
- [Plant Extracts co-treated with Resveratrol] results in decreased expression of PACS1 mRNA (PMID 23557933)
- [Plant Extracts co-treated with Resveratrol] results in decreased expression of PADI1 mRNA (PMID 23557933)
- [Plant Extracts co-treated with Resveratrol] results in decreased expression of PADI3 mRNA (PMID 23557933)
- [Plant Extracts co-treated with Resveratrol] results in decreased expression of PAEP mRNA (PMID 23557933)
- [Plant Extracts co-treated with Resveratrol] results in increased expression of PAFAH1B1 mRNA (PMID 23557933)
- [Plant Extracts co-treated with Resveratrol] results in decreased expression of PAGE4 mRNA (PMID 23557933)
- [Plant Extracts co-treated with Resveratrol] results in decreased expression of PAGE5 mRNA (PMID 23557933)
- [Plant Extracts co-treated with Resveratrol] results in increased expression of PAGR1 mRNA (PMID 23557933)
- [Coumestrol co-treated with Resveratrol] results in increased expression of PAICS mRNA (PMID 19167446)
- [Plant Extracts co-treated with Resveratrol] results in increased expression of PAK1 mRNA (PMID 23557933)
- [Plant Extracts co-treated with Resveratrol] results in increased expression of PAK1IP1 mRNA (PMID 23557933)
- [Plant Extracts co-treated with Resveratrol] results in decreased expression of PAK4 mRNA (PMID 23557933)
- [Plant Extracts co-treated with Resveratrol] results in decreased expression of PAK6 mRNA (PMID 23557933)
- [Plant Extracts co-treated with Resveratrol] results in decreased expression of PAK6-AS1 mRNA (PMID 23557933)
- [Plant Extracts co-treated with Resveratrol] results in decreased expression of PAMR1 mRNA (PMID 23557933)
- [Plant Extracts co-treated with Resveratrol] results in increased expression of PAN2 mRNA (PMID 23557933)
- [Plant Extracts co-treated with Resveratrol] results in increased expression of PANX1 mRNA (PMID 23557933)
- [Plant Extracts co-treated with Resveratrol] results in decreased expression of PANX2 mRNA (PMID 23557933)
- [Plant Extracts co-treated with Resveratrol] results in decreased expression of PAPLN mRNA (PMID 23557933)
- [Plant Extracts co-treated with Resveratrol] results in increased expression of PAPOLA mRNA (PMID 23557933)
- Resveratrol inhibits the reaction [TNF protein results in increased expression of PAPPA mRNA] (PMID 16338976, 24781252)
- Resveratrol inhibits the reaction [TNF protein results in increased expression of PAPPA protein] (PMID 16338976)
- [Plant Extracts co-treated with Resveratrol] results in increased expression of PAPSS1 mRNA (PMID 23557933)
- [Coumestrol co-treated with Resveratrol] results in decreased expression of PAQR5 mRNA (PMID 19167446)
- [Lipopolysaccharides co-treated with Resveratrol] results in increased expression of PARM1 mRNA (PMID 26667767)
- [2,5,7,8-tetramethyl-2R-(4R,8R,12-trimethyltridecyl)chroman-6-yloxy acetic acid co-treated with methylselenic acid co-treated with Resveratrol] results in increased cleavage of PARP1 protein (PMID 18444175)
- 3-methyladenine inhibits the reaction [Resveratrol inhibits the reaction [Rotenone results in increased cleavage of PARP1 protein]] (PMID 21778691)
- benzoylcarbonyl-aspartyl-glutamyl-valyl-aspartyl-fluoromethyl ketone inhibits the reaction [Resveratrol results in increased cleavage of PARP1 protein] (PMID 24264887)
- benzyloxycarbonyl-leucyl-glutamyl-histidyl-aspartic acid fluoromethyl ketone inhibits the reaction [Resveratrol results in increased cleavage of PARP1 protein] (PMID 24264887)
- [Coumestrol co-treated with Resveratrol] results in increased expression of PARP1 mRNA (PMID 19167446)
- Cycloserine inhibits the reaction [Resveratrol results in increased cleavage of PARP1 protein] (PMID 24264887)
- PARP1 protein affects the reaction [Resveratrol results in increased acetylation of and results in increased phosphorylation of TP53 protein] (PMID 25533949)
- PARP1 protein affects the reaction [Resveratrol results in increased expression of SESN2 protein] (PMID 25533949)
- PARP1 protein affects the reaction [Resveratrol results in increased expression of SIRT1 protein] (PMID 25533949)
- PARP1 protein affects the reaction [Resveratrol results in increased expression of SIRT6 protein] (PMID 25533949)
- [Resveratrol co-treated with Clofarabine] results in increased cleavage of PARP1 protein (PMID 24924397)
- [Resveratrol co-treated with Clofarabine] results in increased expression of PARP1 protein modified form (PMID 24239893)
- [Resveratrol co-treated with Paclitaxel] results in increased cleavage of PARP1 protein (PMID 14749477)
- [Resveratrol co-treated with Panobinostat] results in increased cleavage of PARP1 protein (PMID 22923501)
- [Resveratrol co-treated with Quercetin] results in increased cleavage of PARP1 protein (PMID 23530649)
- Resveratrol inhibits the reaction [Dopamine results in increased cleavage of PARP1 protein] (PMID 17603292)
- Resveratrol inhibits the reaction [Glucose results in increased expression of PARP1 protein modified form] (PMID 24218232)
- Resveratrol inhibits the reaction [Rotenone results in increased cleavage of PARP1 protein] (PMID 21778691)
- Resveratrol promotes the reaction [Erlotinib Hydrochloride results in increased expression of PARP1 protein modified form] (PMID 25895606)
- Resveratrol promotes the reaction [PARP1 protein binds to YARS1 protein] (PMID 25533949)
- [Resveratrol promotes the reaction [PARP1 protein binds to YARS1 protein]] which results in increased ADP-ribosylation of PARP1 protein (PMID 25533949)
- Resveratrol promotes the reaction [Sorafenib results in increased cleavage of PARP1 protein] (PMID 26911335)
- Resveratrol promotes the reaction [TNFSF10 protein results in increased cleavage of PARP1 protein] (PMID 17823925)
- Resveratrol results in decreased expression of and results in increased cleavage of PARP1 protein (PMID 32621571)
- [Resveratrol results in increased activity of SIRT1 protein] which results in decreased activity of PARP1 protein (PMID 16628003)
- thermozymocidin inhibits the reaction [Resveratrol results in increased cleavage of PARP1 protein] (PMID 24264887)
- [Vorinostat co-treated with Resveratrol] results in increased cleavage of PARP1 protein (PMID 22923501)
- YARS1 protein affects the reaction [Resveratrol results in increased ADP-ribosylation of PARP1 protein] (PMID 25533949)
- [Plant Extracts co-treated with Resveratrol] results in increased expression of PARP12 mRNA (PMID 23557933)
- [Plant Extracts co-treated with Resveratrol] results in increased expression of PARP14 mRNA (PMID 23557933)
- [Plant Extracts co-treated with Resveratrol] results in decreased expression of PARP16 mRNA (PMID 23557933)
- [Plant Extracts co-treated with Resveratrol] results in increased expression of PARP16 mRNA (PMID 23557933)
- [Coumestrol co-treated with Resveratrol] results in increased expression of PARP2 mRNA (PMID 19167446)
- [Plant Extracts co-treated with Resveratrol] results in increased expression of PARP9 mRNA (PMID 23557933)
- [Coumestrol co-treated with Resveratrol] results in increased expression of PARPBP mRNA (PMID 19167446)
- [Plant Extracts co-treated with Resveratrol] results in decreased expression of PATL1 mRNA (PMID 23557933)
- [Plant Extracts co-treated with Resveratrol] results in decreased expression of PAX3 mRNA (PMID 23557933)
- [Plant Extracts co-treated with Resveratrol] results in decreased expression of PAX4 mRNA (PMID 23557933)
- [Plant Extracts co-treated with Resveratrol] results in decreased expression of PAX8 mRNA (PMID 23557933)
- [Plant Extracts co-treated with Resveratrol] results in increased expression of PBDC1 mRNA (PMID 23557933)
- [Coumestrol co-treated with Resveratrol] results in increased expression of PBK mRNA (PMID 19167446)
- [Plant Extracts co-treated with Resveratrol] results in increased expression of PBRM1 mRNA (PMID 23557933)
- [Coumestrol co-treated with Resveratrol] results in decreased expression of PBX1 mRNA (PMID 19167446)
- [Plant Extracts co-treated with Resveratrol] results in increased expression of PCBD2 mRNA (PMID 23557933)
- [Plant Extracts co-treated with Resveratrol] results in decreased expression of PCBP3 mRNA (PMID 23557933)
- [Plant Extracts co-treated with Resveratrol] results in decreased expression of PCBP4 mRNA (PMID 23557933)
- [Plant Extracts co-treated with Resveratrol] results in increased expression of PCCA mRNA (PMID 23557933)
- [Plant Extracts co-treated with Resveratrol] results in decreased expression of PCDH10 mRNA (PMID 23557933)
- [Plant Extracts co-treated with Resveratrol] results in decreased expression of PCDH8 mRNA (PMID 23557933)
- [Plant Extracts co-treated with Resveratrol] results in increased expression of PCF11 mRNA (PMID 23557933)
- [Plant Extracts co-treated with Resveratrol] results in increased expression of PCID2 mRNA (PMID 23557933)
- [Plant Extracts co-treated with Resveratrol] results in decreased expression of PCK1 mRNA (PMID 23557933)
- [Coumestrol co-treated with Resveratrol] results in increased expression of PCLAF mRNA (PMID 19167446)
- [Plant Extracts co-treated with Resveratrol] results in increased expression of PCMTD2 mRNA (PMID 23557933)
- [Coumestrol co-treated with Resveratrol] results in increased expression of PCNA mRNA (PMID 19167446)
- [Plant Extracts co-treated with Resveratrol] results in decreased expression of PCOTH mRNA (PMID 23557933)
- [Coumestrol co-treated with Resveratrol] results in increased expression of PCP4 mRNA (PMID 19167446)
- [Plant Extracts co-treated with Resveratrol] results in decreased expression of PCSK1N mRNA (PMID 23557933)
- [Plant Extracts co-treated with Resveratrol] results in decreased expression of PCSK2 mRNA (PMID 23557933)
- [Plant Extracts co-treated with Resveratrol] results in increased expression of PCSK5 mRNA (PMID 23557933)
- [Coumestrol co-treated with Resveratrol] results in decreased expression of PCSK6 mRNA (PMID 19167446)
- [Plant Extracts co-treated with Resveratrol] results in increased expression of PCYT1A mRNA (PMID 23557933)
- [Plant Extracts co-treated with Resveratrol] results in decreased expression of PDCD1 mRNA (PMID 23557933)
- [Plant Extracts co-treated with Resveratrol] results in increased expression of PDCD10 mRNA (PMID 23557933)
- PDCD4 protein affects the susceptibility to Resveratrol (PMID 23272133)
- [Plant Extracts co-treated with Resveratrol] results in increased expression of PDCD4 mRNA (PMID 23557933)
- [Resveratrol co-treated with Sirolimus] results in increased stability of PDCD4 protein (PMID 24304514)
- [Plant Extracts co-treated with Resveratrol] results in increased expression of PDCD5 mRNA (PMID 23557933)
- [Plant Extracts co-treated with Resveratrol] results in increased expression of PDCL mRNA (PMID 23557933)
- [Plant Extracts co-treated with Resveratrol] results in increased expression of PDE12 mRNA (PMID 23557933)
- [Plant Extracts co-treated with Resveratrol] results in decreased expression of PDE6H mRNA (PMID 23557933)
- [Plant Extracts co-treated with Resveratrol] results in increased expression of PDE8A mRNA (PMID 23557933)
- [Plant Extracts co-treated with Resveratrol] results in decreased expression of PDGFB mRNA (PMID 23557933)
- Resveratrol inhibits the reaction [[PDGFB protein binds to PDGFB protein] which results in increased chemical synthesis of Inositol Phosphates] (PMID 9581680)
- Resveratrol inhibits the reaction [[PDGFB protein binds to PDGFB protein] which results in increased phosphorylation of PDGFRB protein] (PMID 23457620)
- Resveratrol inhibits the reaction [PDGFB protein results in increased phosphorylation of PDGFRB protein] (PMID 16343977)
- Resveratrol results in decreased susceptibility to [PDGFB protein binds to PDGFB protein] (PMID 23457620, 9581680)
- [Plant Extracts co-treated with Resveratrol] results in decreased expression of PDGFRL mRNA (PMID 23557933)
- [Plant Extracts co-treated with Resveratrol] results in decreased expression of PDIA2 mRNA (PMID 23557933)
- [Plant Extracts co-treated with Resveratrol] results in increased expression of PDIA6 mRNA (PMID 23557933)
- Resveratrol promotes the reaction [Triiodothyronine results in increased expression of PDK4 mRNA] (PMID 23209300)
- nano-diamino-tetrac promotes the reaction [Resveratrol results in decreased expression of PDL1 protein] (PMID 31883986)
- [NSC 74859 co-treated with Resveratrol] results in decreased expression of PDL1 protein (PMID 31883986)
- NSC 74859 promotes the reaction [Resveratrol results in decreased expression of PDL1 protein] (PMID 31883986)
- [Resveratrol co-treated with nano-diamino-tetrac] inhibits the reaction [Thyroxine results in increased expression of PDL1 mRNA] (PMID 31883986)
- [Resveratrol co-treated with nano-diamino-tetrac] results in decreased expression of PDL1 mRNA (PMID 31883986)
- Resveratrol inhibits the reaction [Thyroxine results in increased expression of PDL1 mRNA] (PMID 31336132, 31883986)
- Resveratrol inhibits the reaction [Thyroxine results in increased expression of PDL1 protein] (PMID 31883986)
- [Coumestrol co-treated with Resveratrol] results in decreased expression of PDLIM1 mRNA (PMID 19167446)
- [Plant Extracts co-treated with Resveratrol] results in increased expression of PDP2 mRNA (PMID 23557933)
- [Plant Extracts co-treated with Resveratrol] results in increased expression of PDS5B mRNA (PMID 23557933)
- [Coumestrol co-treated with Resveratrol] results in increased expression of PDSS1 mRNA (PMID 19167446)
- [Plant Extracts co-treated with Resveratrol] results in increased expression of PDSS2 mRNA (PMID 23557933)
- 6-chloro-2,3,4,9-tetrahydro-1H-carbazole-1-carboxamide inhibits the reaction [SIRT1 protein promotes the reaction [Resveratrol results in increased expression of PDX1 mRNA]] (PMID 21163946)
- SIRT1 protein promotes the reaction [Resveratrol results in increased expression of PDX1 mRNA] (PMID 21163946)
- [Plant Extracts co-treated with Resveratrol] results in increased expression of PDXDC1 mRNA (PMID 23557933)
- Resveratrol inhibits the reaction [[SOD1 protein mutant form results in increased susceptibility to Thimerosal] which results in increased expression of PDYN mRNA] (PMID 30503815)
- [Coumestrol co-treated with Resveratrol] results in increased expression of PDZK1 mRNA (PMID 19167446)
- [Plant Extracts co-treated with Resveratrol] results in increased expression of PECAM1 mRNA (PMID 23557933)
- [Plant Extracts co-treated with Resveratrol] results in decreased expression of PEG3 mRNA (PMID 23557933)
- [Plant Extracts co-treated with Resveratrol] results in increased expression of PELI2 mRNA (PMID 23557933)
- [Plant Extracts co-treated with Resveratrol] results in decreased expression of PENK mRNA (PMID 23557933)
- [Plant Extracts co-treated with Resveratrol] results in decreased expression of PEX11A mRNA (PMID 23557933)
- [Plant Extracts co-treated with Resveratrol] results in increased expression of PEX13 mRNA (PMID 23557933)
- [Plant Extracts co-treated with Resveratrol] results in increased expression of PEX3 mRNA (PMID 23557933)
- [Plant Extracts co-treated with Resveratrol] results in decreased expression of PEX5L mRNA (PMID 23557933)
- [Plant Extracts co-treated with Resveratrol] results in increased expression of PFDN4 mRNA (PMID 23557933)
- [Plant Extracts co-treated with Resveratrol] results in increased expression of PFKFB2 mRNA (PMID 23557933)
- Adenosine Diphosphate inhibits the reaction [Resveratrol results in decreased activity of PFKM protein] (PMID 23454376)
- Adenosine Triphosphate promotes the reaction [Resveratrol results in decreased activity of PFKM protein] (PMID 23454376)
- Citric Acid promotes the reaction [Resveratrol results in decreased activity of PFKM protein] (PMID 23454376)
- fructose 2,6-diphosphate inhibits the reaction [Resveratrol results in decreased activity of PFKM protein] (PMID 23454376)
- [Plant Extracts co-treated with Resveratrol] results in increased expression of PGCP mRNA (PMID 23557933)
- [Plant Extracts co-treated with Resveratrol] results in increased expression of PGD mRNA (PMID 23557933)
- [Plant Extracts co-treated with Resveratrol] results in decreased expression of PGF mRNA (PMID 23557933)
- [Plant Extracts co-treated with Resveratrol] results in increased expression of PGGT1B mRNA (PMID 23557933)
- [Plant Extracts co-treated with Resveratrol] results in increased expression of PGM2 mRNA (PMID 23557933)
- [Coumestrol co-treated with Resveratrol] results in decreased expression of PGM2L1 mRNA (PMID 19167446)
- [Plant Extracts co-treated with Resveratrol] results in increased expression of PGM3 mRNA (PMID 23557933)
- [Lipopolysaccharides co-treated with Resveratrol] results in decreased expression of PGP mRNA (PMID 26667767)
- [Plant Extracts co-treated with Resveratrol] results in increased expression of PGP mRNA (PMID 23557933)
- [Resveratrol co-treated with pterostilbene] promotes the reaction [afimoxifene results in decreased expression of PGR mRNA] (PMID 27159275)
- [Resveratrol co-treated with pterostilbene] promotes the reaction [Estradiol results in increased expression of PGR mRNA] (PMID 27159275)
- Resveratrol inhibits the reaction [Estradiol results in increased expression of PGR mRNA] (PMID 11507064, 11813992)
- Resveratrol inhibits the reaction [Estradiol results in increased expression of PGR protein] (PMID 11507064, 11606380)
- [Plant Extracts co-treated with Resveratrol] results in increased expression of PGS1 mRNA (PMID 23557933)
- [Plant Extracts co-treated with Resveratrol] results in increased expression of PHF11 mRNA (PMID 23557933)
- [Plant Extracts co-treated with Resveratrol] results in increased expression of PHF14 mRNA (PMID 23557933)
- [Coumestrol co-treated with Resveratrol] results in increased expression of PHF19 mRNA (PMID 19167446)
- [Plant Extracts co-treated with Resveratrol] results in increased expression of PHF20 mRNA (PMID 23557933)
- [Plant Extracts co-treated with Resveratrol] results in increased expression of PHF20L1 mRNA (PMID 23557933)
- [Plant Extracts co-treated with Resveratrol] results in decreased expression of PHF21B mRNA (PMID 23557933)
- [Plant Extracts co-treated with Resveratrol] results in decreased expression of PHF24 mRNA (PMID 23557933)
- [Plant Extracts co-treated with Resveratrol] results in increased expression of PHF3 mRNA (PMID 23557933)
- [Plant Extracts co-treated with Resveratrol] results in increased expression of PHF5A mRNA (PMID 23557933)
- [Plant Extracts co-treated with Resveratrol] results in increased expression of PHF6 mRNA (PMID 23557933)
- [Plant Extracts co-treated with Resveratrol] results in increased expression of PHF7 mRNA (PMID 23557933)
- [Plant Extracts co-treated with Resveratrol] results in increased expression of PHIP mRNA (PMID 23557933)
- [Plant Extracts co-treated with Resveratrol] results in decreased expression of PHLDA2 mRNA (PMID 23557933)
- [Plant Extracts co-treated with Resveratrol] results in decreased expression of PHLDA3 mRNA (PMID 23557933)
- [Coumestrol co-treated with Resveratrol] results in decreased expression of PHLDB2 mRNA (PMID 19167446)
- [Plant Extracts co-treated with Resveratrol] results in decreased expression of PHOX2A mRNA (PMID 23557933)
- [Coumestrol co-treated with Resveratrol] results in increased expression of PHTF1 mRNA (PMID 19167446)
- [Plant Extracts co-treated with Resveratrol] results in increased expression of PHTF2 mRNA (PMID 23557933)
- [Plant Extracts co-treated with Resveratrol] results in decreased expression of PHYHD1 mRNA (PMID 23557933)
- [Plant Extracts co-treated with Resveratrol] results in decreased expression of PI15 mRNA (PMID 23557933)
- [Plant Extracts co-treated with Resveratrol] results in increased expression of PI4K2B mRNA (PMID 23557933)
- Resveratrol binds to and results in decreased activity of PI4K2B protein (PMID 16102733)
- [Plant Extracts co-treated with Resveratrol] results in decreased expression of PIANP mRNA (PMID 23557933)
- [Plant Extracts co-treated with Resveratrol] results in decreased expression of PIF1 mRNA (PMID 23557933)
- [Plant Extracts co-treated with Resveratrol] results in increased expression of PIGF mRNA (PMID 23557933)
- [Plant Extracts co-treated with Resveratrol] results in increased expression of PIGL mRNA (PMID 23557933)
- [Plant Extracts co-treated with Resveratrol] results in increased expression of PIGM mRNA (PMID 23557933)
- [Plant Extracts co-treated with Resveratrol] results in decreased expression of PIGR mRNA (PMID 23557933)
- Adenosine Triphosphate inhibits the reaction [Resveratrol results in decreased activity of [PIK3R1 protein binds to PIK3CA protein]] (PMID 17550345)
- [Plant Extracts co-treated with Resveratrol] results in increased expression of PIK3CA mRNA (PMID 23557933)
- Resveratrol results in decreased activity of [PIK3R1 protein binds to PIK3CA protein] (PMID 17550345)
- Resveratrol results in decreased activity of [PIK3R1 protein binds to PIK3CB protein] (PMID 17550345)
- [Plant Extracts co-treated with Resveratrol] results in decreased expression of PIK3R2 mRNA (PMID 23557933)
- [Plant Extracts co-treated with Resveratrol] results in increased expression of PIKFYVE mRNA (PMID 23557933)
- 2-(4-morpholinyl)-8-phenyl-4H-1-benzopyran-4-one inhibits the reaction [Resveratrol inhibits the reaction [Glucose results in decreased expression of PIM1 mRNA]] (PMID 27049278)
- 2-(4-morpholinyl)-8-phenyl-4H-1-benzopyran-4-one inhibits the reaction [Resveratrol inhibits the reaction [Glucose results in decreased expression of PIM1 protein]] (PMID 27049278)
- 2-(4-morpholinyl)-8-phenyl-4H-1-benzopyran-4-one inhibits the reaction [Resveratrol inhibits the reaction [Hydrogen Peroxide results in decreased expression of PIM1 mRNA]] (PMID 27049278)
- 2-(4-morpholinyl)-8-phenyl-4H-1-benzopyran-4-one inhibits the reaction [Resveratrol inhibits the reaction [Hydrogen Peroxide results in decreased expression of PIM1 protein]] (PMID 27049278)
- 2-(4-morpholinyl)-8-phenyl-4H-1-benzopyran-4-one inhibits the reaction [Resveratrol results in increased expression of PIM1 mRNA] (PMID 27049278)
- [Resveratrol co-treated with 2-(4-morpholinyl)-8-phenyl-4H-1-benzopyran-4-one] results in decreased expression of PIM1 protein (PMID 27049278)
- Resveratrol inhibits the reaction [Glucose results in decreased expression of PIM1 mRNA] (PMID 27049278)
- Resveratrol inhibits the reaction [Glucose results in decreased expression of PIM1 protein] (PMID 27049278)
- Resveratrol inhibits the reaction [Hydrogen Peroxide results in decreased expression of PIM1 mRNA] (PMID 27049278)
- Resveratrol inhibits the reaction [Hydrogen Peroxide results in decreased expression of PIM1 protein] (PMID 27049278)
- [Plant Extracts co-treated with Resveratrol] results in decreased expression of PIM3 mRNA (PMID 23557933)
- [Coumestrol co-treated with Resveratrol] results in increased expression of PIMREG mRNA (PMID 19167446)
- [Plant Extracts co-treated with Resveratrol] results in decreased expression of PIMREG mRNA (PMID 23557933)
- [Plant Extracts co-treated with Resveratrol] results in increased expression of PINK1 mRNA (PMID 23557933)
- [Plant Extracts co-treated with Resveratrol] results in increased expression of PITPNB mRNA (PMID 23557933)
- [Plant Extracts co-treated with Resveratrol] results in decreased expression of PITX2 mRNA (PMID 23557933)
- [Plant Extracts co-treated with Resveratrol] results in decreased expression of PITX3 mRNA (PMID 23557933)
- [Plant Extracts co-treated with Resveratrol] results in increased expression of PJA2 mRNA (PMID 23557933)
- [Plant Extracts co-treated with Resveratrol] results in decreased expression of PKD1L3 mRNA (PMID 23557933)
- [Plant Extracts co-treated with Resveratrol] results in increased expression of PKD2 mRNA (PMID 23557933)
- [Plant Extracts co-treated with Resveratrol] results in decreased expression of PKD2L1 mRNA (PMID 23557933)
- [Plant Extracts co-treated with Resveratrol] results in decreased expression of PKDCC mRNA (PMID 23557933)
- [Coumestrol co-treated with Resveratrol] results in increased expression of PKIB mRNA (PMID 19167446)
- [Plant Extracts co-treated with Resveratrol] results in decreased expression of PKLR mRNA (PMID 23557933)
- PKM protein results in decreased susceptibility to Resveratrol (PMID 22574221)
- [Plant Extracts co-treated with Resveratrol] results in decreased expression of PKMYT1 mRNA (PMID 23557933)
- [Plant Extracts co-treated with Resveratrol] results in increased expression of PKNOX1 mRNA (PMID 23557933)
- [Plant Extracts co-treated with Resveratrol] results in decreased expression of PKNOX2 mRNA (PMID 23557933)
- [Lipopolysaccharides co-treated with Resveratrol] results in decreased expression of PKP2 mRNA (PMID 26667767)
- [Plant Extracts co-treated with Resveratrol] results in decreased expression of PKP3 mRNA (PMID 23557933)
- [Plant Extracts co-treated with Resveratrol] results in decreased expression of PLA1A mRNA (PMID 23557933)
- [Plant Extracts co-treated with Resveratrol] results in decreased expression of PLA2G12B mRNA (PMID 23557933)
- [Plant Extracts co-treated with Resveratrol] results in decreased expression of PLA2G2A mRNA (PMID 23557933)
- [Plant Extracts co-treated with Resveratrol] results in decreased expression of PLA2G2D mRNA (PMID 23557933)
- [Plant Extracts co-treated with Resveratrol] results in decreased expression of PLA2G2E mRNA (PMID 23557933)
